Pathway figure: Death receptor signaling in SIVA
Paper: Alert cell strategy in SIRS-induced vasculitis: sepsis and endothelial cells. Naoyuki Matsuda. J Intensive Care. 2016;4:21. PMC4804493, F3
Possible Homo sapiens genes, matched automatically to the figure's text: FAS, TRADD, FADD, TRAF2, TRAF5, BID

Caption: The death receptor signaling in SIVA. Death receptors (DR) signal is present also in alert cells of the major organs and vasculature in SIRS-associated vasculitis (SIVA) including sepsis. TNF-R1, Fas (CD95), DR4 (TRAIL receptor 1), and DR5 (TRAIL receptor 2) have a death signal in alert cells via adaptor molecules of TRADD and FADD. On the other side, TNF-R1 produces the anti-apoptotic factors such as FLIP and BclX via activation of NF-κB through RIP1-TRAF pathway. When NF-κB activity decreases and AP-1 activity increases, DR family and FADD tend to proceed apoptosis in alert cells in vascular endothelium. TNF-R1 tumor necrosis factor receptor 1, TRADD TNF receptor-associated death domain protein, RIP1 receptor-interacting protein 1, IKK inhibitory-κB kinase, TRAF tumor necrosis factor receptor-associated factor, FADD Fas-associated death domain protein, NF-κB nuclear factor-κB, FLIP FLICE inhibitory protein
